Carmantadine (USAN/INN)
KEGG drug D03407

Properties:
- Formula: C14H21NO2
- Exact mass: 235.1572
- Mol weight: 235.32

Efficacy:
- Antiparkinsonian

Comment:
- adamantane derivative

Cross-references:
- CAS: 38081-67-3
- PubChem: 17397547
- LigandBox: D03407
- NIKKAJI: J19.422K
